One subsystem of Ankrah2021 - Genome scale metabolic model of Drosophila gut microbe Lactobacillus brevis (BioModels MODEL2002040005), a genome-scale metabolic model of Levilactobacillus brevis: 1 reaction and 1 gene.

1. Thiazole phosphate synthesis
   MPT synthase sulfurylated small subunit (MoaD-SH) + 1-deoxy-D-xylulose 5-phosphate + Glycine + NADP+ → 4-Methyl-5-(2-phosphoethyl)-thiazole + MPT synthase small subunit MoaD + CO2 + 2 H2O + 2 H+ + NADPH  (cytoplasm)
   Genes: no_DmCS_equivalent

Subsystem: Vitamin B1 (thiamine) metabolism